homocysteine and cysteine interconversion

Organisms with evidence: Saccharomyces cerevisiae, Saccharomyces cerevisiae, Arabidopsis thaliana
Source: PlantCyc 17.0

Reactions in order:
1. L-homocysteine + L-serine <=> H2O + L-cystathionine (EC 4.2.1.22; CYSTATHIONINE-BETA-SYNTHASE-RXN)
   no enzyme is linked to this step in the database
   follows step 4
2. L-cystathionine + H2O => L-cysteine + 2-oxobutanoate + ammonium (EC 4.4.1.1; RXN-15130)
   no enzyme is linked to this step in the database
3. O-succinyl-L-homoserine + L-cysteine <=> L-cystathionine + succinate + H+ (EC 2.5.1.48; O-SUCCHOMOSERLYASE-RXN)
   no enzyme is linked to this step in the database
   follows step 1
4. L-cystathionine + H2O => L-homocysteine + pyruvate + ammonium (EC 4.4.1.13; CYSTATHIONINE-BETA-LYASE-RXN)
   enzyme: cystathionine beta-lyase [Arabidopsis thaliana], encoded by AT4G23600; evidence: PMID 12525491, 11351099, 11572481. Note: CORI3 has cystine-lyase activity based on in vitro assays using purified recombinant enzyme. However, this purified enzyme does not show any transaminase/aminotransferase activity using tyrosine, aspartate, alanine, or tryptophan together with 2-oxoglutarate as a substrate. CORI3 transcript levels rise in response to salt and jasmonic acid applications.
   enzyme: cystathionine beta-lyase [Arabidopsis thaliana], encoded by AT3G57050
   enzyme: cystathionine β-lyase [Arabidopsis thaliana], encoded by AT3G57050; inhibited by (2S,3E)-2-amino-4-(2-aminoethoxy)but-3-enoate; located in chloroplast; evidence: PMID 8973544, 11402193. Note: The Km for substrate cystathionine is 0.22 mM.
   follows step 1

Genes (2): AT4G23600, AT3G57050

Identifier: PWY-801
Pathway class: Metabolite Interconversion
Linked pathways: L-cysteine -> L-cysteine biosynthesis I
Expected taxonomic range: Viridiplantae; Fungi
References: PMID 10482527, 9409150

Summary:
Transsulfuration pathways consist of reactions that allow the interconversion of L-homocysteine and L-cysteine via the intermediary formation of L-cystathionine. In enteric bacteria transsulfuration only occurs from L-cysteine to L-homocysteine. In mammalian cells it only occurs in the opposite direction, from L-homocysteine to L-cysteine. In Saccharomyces cerevisiae, plants, and some archaebacteria both transsulfuration routes exist, catalyzed by two different sets of enzymes [PMID 9409150].
